Pentobarbital
Meriones unguiculatus, Comparative Toxicogenomics Database, MeSH D010424

Pentobarbital results in decreased expression of mRNA:
- FOS (PMID 1905565)

Pentobarbital affects the expression of mRNA:
- ODC1 (PMID 1939391)
